Receptor: ACVR1+AMHR2
Organism: Homo sapiens

Ligands in cell-cell communication lists:
1. AMH (Anti-Muellerian hormone): listed by CellChatDB (via LIANA), CellPhoneDB (via LIANA), Cellinker (via LIANA), ICELLNET (via LIANA), LIANA consensus, OmniPath ligrecextra; stimulation; PMID 32333774, 31683698